Relations of Homo sapiens TYRP1 in HumanCyc, through Pathway Commons
Pathway Commons derived these pairs by rule from the database's reactions. Any PMIDs belong to those reactions, and may not test the pair.

TYRP1 catalyses a step that follows the step catalysed by ACOX2 [PMID 8387517]; AKR1D1; AOX1; BZW1; CHDH [PMID 23906661]; COX15 [PMID 12474143]; D2HGDH [PMID 15070399]; GTPBP3 [PMID 12011058, 12370316]; HAO1; L2HGDH; MTO1 [PMID 12011058, 12370316]; RETSAT.
TYRP1 catalyses a step that precedes the step catalysed by ACOX2 [PMID 8387517]; AKR1D1; AOX1; BZW1; CHDH [PMID 23906661]; COX15 [PMID 12474143]; D2HGDH [PMID 15070399]; GTPBP3 [PMID 12011058, 12370316]; HAO1; L2HGDH; MTO1 [PMID 12011058, 12370316]; RETSAT.